Reaction: UDP-N-acetyl-alpha-D-mannosamine (MNXM1101258) + N-acetyl-alpha-D-glucosaminyl-di-trans,octa-cis-undecaprenyl diphosphate (MNXM1363754) = UDP (MNXM1102128) + N-acetyl-beta-D-mannosaminyl-(1->4)-N-acetyl-alpha-D-glucosaminyl di-trans,octa-cis-undecaprenyl diphosphate (MNXM1368942) + H(+) (MNXM1)
Mass and charge balanced.

The same reaction in each source database:
- MetaCyc: UDP-N-acetyl-alpha-D-mannosamine + alpha-D-GlcNAc-PP-Und => beta-D-ManNAc-(1->4)-alpha-D-GlcNAc-PP-Und + UDP + H+
- Rhea: UDP-N-acetyl-alpha-D-mannosamine + N-acetyl-alpha-D-glucosaminyl-di-trans,octa-cis-undecaprenyl diphosphate = N-acetyl-beta-D-mannosaminyl-(1->4)-N-acetyl-alpha-D-glucosaminyl di-trans,octa-cis-undecaprenyl diphosphate + UDP + H(+)
- ModelSEED: UDP-N-acetyl-D-mannosamine + Undecaprenyl diphospho N-acetyl-glucosamine = UDP + N-Acetyl-beta-D-mannosaminyl-1,4-N-acetyl-D- glucosaminyldiphosphoundecaprenol

Names: UDP-N-acetyl-D-mannosamine:N-acetyl-beta-D-glucosaminyldiphosphoundecaprenol beta-1,4-N-acetylmannosaminyltransferase; N-acetylglucosaminyldiphosphoundecaprenol N-acetyl-beta-D-mannosaminyltransferase; N-acetylmannosaminyltransferase; R05566; UDP-N-acetyl-D-mannosamine:N-acetyl-beta-D-; UDP-N-acetyl-D-mannosamine:N-acetyl-beta-D-glucosaminyldiphosphoundecaprenol 4-beta-N-acetylmannosaminyltransferase; UDP-N-acetylmannosamine:N-acetylglucosaminyl diphosphorylundecaprenol N-acetylmannosaminyltransferase; beta-1,4-N-acetylmannosaminyltransferase; glucosaminyldiphosphoundecaprenol; uridine diphosphoacetyl-mannosamineacetylglucosaminylpyrophosphorylundecaprenol acetylmannosaminyltransferase
EC numbers: 2.4.1.187 (N-acetylglucosaminyldiphosphoundecaprenol N-acetyl-beta-D-mannosaminyltransferase)
Source identifiers: MetaCyc TEICHOICSYN2-RXN, Rhea 16053, ModelSEED rxn03852
MetaNetX MNXR198197
